Causal activity model. Organism: Homo sapiens.

1. protein serine/threonine kinase activity, enabled by PRKDC [PMID 29478807]
   input: ASF1A [PMID 29478807]
   occurs in: chromatin [PMID 29478807]
   part of: DNA damage response [PMID 29478807]
   directly positively regulates (+) step 2 (ASF1A histone chaperone activity) [PMID 29478807]
2. histone chaperone activity, enabled by ASF1A [PMID 29478807]
   occurs in: site of double-strand break [PMID 29478807]
   part of: DNA repair-dependent chromatin remodeling (part of replication fork processing) [PMID 29478807]
   directly negatively regulates (-) step 3 (DNA replication factor A complex chromatin binding) [PMID 29478807]
   directly positively regulates (+) step 6 (TONSL histone reader activity) [PMID 29478807]; step 4 (MMS22L single-stranded DNA binding) [PMID 29478807]
3. chromatin binding, enabled by DNA replication factor A complex [PMID 8990123]
   occurs in: nuclear chromosome [PMID 29478807]
   part of: DNA repair [PMID 20545304]
4. single-stranded DNA binding, enabled by MMS22L [PMID 27797818]
   occurs in: site of double-strand break [PMID 27797818]
   part of: protein localization to chromatin (part of replication fork processing (part of double-strand break repair via homologous recombination)) [PMID 27797818]
   directly positively regulates (+) step 7 (RAD51 DNA strand exchange activity) [PMID 27797818]
5. histone H4K20 methyltransferase activity, enabled by KMT5A [PMID 27338793]
   occurs in: chromatin [PMID 27338793]
   part of: negative regulation of double-strand break repair via homologous recombination [PMID 27338793]
   removes input for (-) step 6 (TONSL histone reader activity) [PMID 27338793]
6. histone reader activity, enabled by TONSL [PMID 27338793, PMID 29478807]
   occurs in: site of double-strand break [PMID 27338793, PMID 29478807]
   part of: protein localization to chromatin (part of replication fork processing (part of double-strand break repair via homologous recombination)) [PMID 27338793]
   directly positively regulates (+) step 7 (RAD51 DNA strand exchange activity)
7. DNA strand exchange activity, enabled by RAD51 [PMID 18417535]
   occurs in: site of double-strand break [PMID 27797818]
   part of: replication fork processing (part of double-strand break repair via homologous recombination) [PMID 18417535]

Gene products: ASF1A, KMT5A, MMS22L, PRKDC, RAD51, TONSL

Model: Role of TONSL and MMS22L (TONSL-MMS22L complex) in promoting homologous recombination-mediated repair of DSBs (Human)